LPS lipid A biosynthesis in Streptococcus pyogenes serotype M12 (strain MGAS2096)

Class: Bacterial outer membrane biogenesis

Member: Bifunctional protein GlmU, gene glmU (MGAS2096_Spy0381), UniProt Q1JD75, EC 2.7.7.23, 2.3.1.157
  alpha-D-glucosamine 1-phosphate + acetyl-CoA = N-acetyl-alpha-D-glucosamine 1-phosphate + CoA + H(+) [RHEA:13725]
  N-acetyl-alpha-D-glucosamine 1-phosphate + UTP + H(+) = UDP-N-acetyl-alpha-D-glucosamine + diphosphate [RHEA:13509]
  Cofactors: Mg(2+)
  Location: Cytoplasm
  Evidence for the pathway: by sequence model
